GRK-2
Human herpesvirus 5 strain AD169, Phospho.ELM

Substrates and sites (1):
- P69332: S323 LFSRDVSWYHSMSFSRRSSPS; PMID 12668664
